dapdiamides biosynthesis (MetaCyc pathway)

13 reactions in ModelSEED biochemistry, ordered through shared intermediates.

1. ATP + L-Serine <=> ADP + H+ + phosphoserine
  unnamed reaction, rxn43399; EC 2.7.1.bm; dG'0 -3.7 +/- 0.1 kcal/mol (eQuilibrator)
2. L-Glutamate + phosphoserine => Phosphate + H+ + N-[(2S)-2-amino-2-carboxyethyl]-L-glutamate
  unnamed reaction, rxn46252; EC 2.5.1.140
3. H2O + NAD + N-[(2S)-2-amino-2-carboxyethyl]-L-glutamate <=> NADH + 2-Oxoglutarate + H+ + L-2,3-Diaminopropionate
  unnamed reaction, rxn42356; EC 1.5.1.51
4. O2 + 2-Oxoglutarate + N3-fumaramoyl-DAP-DdaD <=> CO2 + Succinate + N-3-epoxysuccinamoyl-DAP-DdaD
  unnamed reaction, rxn45195; EC 1.14.11.M2
5. H2O + N-3-epoxysuccinamoyl-DAP-DdaD <=> H+ + ACP + N-3-(R,R)-epoxysuccinamoyl-(S)-2,3-diaminopropanoate
  unnamed reaction, rxn46054
6. ATP + L-Valine + N-3-(R,R)-epoxysuccinamoyl-(S)-2,3-diaminopropanoate <=> ADP + Phosphate + H+ + CB-25-I
  unnamed reaction, rxn43732
7. ATP + L-Leucine + 3-{[(2E)-4-amino-4-oxobut-2-enoyl]amino}-L-alanine <=> ADP + Phosphate + H+ + N-[(2S)-3-{[(2E)-4-amino-4-oxobut-2-enoyl]amino}-2-methylpropanoyl]-L-leucine
  unnamed reaction, rxn40843; EC 6.3.2.47
8. ACP + N-3-fumaramoyl-(S)-2,3-diaminopropanoyl-adenylate <=> AMP + H+
  unnamed reaction, rxn41350
9. ATP + L-Isoleucine + 3-{[(2E)-4-amino-4-oxobut-2-enoyl]amino}-L-alanine <=> ADP + Phosphate + H+ + N-[(2S)-3-{[(2E)-4-amino-4-oxobut-2-enoyl]amino}-2-methylpropanoyl]-L-isoleucine
  unnamed reaction, rxn41705
10. ATP + 3-{[(2E)-4-amino-4-oxobut-2-enoyl]amino}-L-alanine => PPi + N-3-fumaramoyl-(S)-2,3-diaminopropanoyl-adenylate
  unnamed reaction, rxn43408
11. H2O + ATP + L-Glutamine + N3-fumaramoyl-L-2,3-diaminopropanoate <=> PPi + AMP + L-Glutamate + H+ + 3-{[(2E)-4-amino-4-oxobut-2-enoyl]amino}-L-alanine
  unnamed reaction, rxn45084; dG'0 -9.7 +/- 0.7 kcal/mol (eQuilibrator)
12. ATP + L-Valine + 3-{[(2E)-4-amino-4-oxobut-2-enoyl]amino}-L-alanine <=> ADP + Phosphate + H+ + N-[(2S)-3-{[(2E)-4-amino-4-oxobut-2-enoyl]amino}-2-methylpropanoyl]-L-valine
  unnamed reaction, rxn45377
13. ATP + Fumarate + L-2,3-Diaminopropionate <=> PPi + AMP + N3-fumaramoyl-L-2,3-diaminopropanoate
  unnamed reaction, rxn46045; EC 6.3.2.46

Classes: Antibiotic Biosynthesis; Secondary Metabolite Biosynthesis